Pathway: malonyl-CoA biosynthesis
Organism: Bacillus cereus (strain AH187)

Class: Lipid metabolism

Sub-pathway: malonyl-CoA from acetyl-CoA
Step 1 of 1: Acetyl-coenzyme A carboxylase carboxyl transferase subunit alpha, gene accA (BCAH187_A4726), UniProt B7HRP0, EC 2.1.3.15
  N(6)-carboxybiotinyl-L-lysyl-[protein] + acetyl-CoA = N(6)-biotinyl-L-lysyl-[protein] + malonyl-CoA [RHEA:54728]
  Location: Cytoplasm
  Evidence for the pathway: by sequence model
Step 1 of 1: Acetyl-coenzyme A carboxylase carboxyl transferase subunit beta, gene accD (BCAH187_A4727), UniProt B7HRP1, EC 2.1.3.15
  N(6)-carboxybiotinyl-L-lysyl-[protein] + acetyl-CoA = N(6)-biotinyl-L-lysyl-[protein] + malonyl-CoA [RHEA:54728]
  Cofactors: Zn(2+)
  Location: Cytoplasm
  Evidence for the pathway: by sequence model
